Caption: The universal patient pathway for breast cancer management is illustrated in 3 sequential care episodes: patient interval, diagnostic interval, and treatment interval.
Paper: The BHGI 2018 Global Summit on Improving Breast Healthcare through Resource-Stratified Phased Implementation: Methods and Overview. Catherine Duggan, et al. Cancer. ;126(Suppl 10):2339-2352. PMC7482869, F1
Pathway figure: BHGI 2018 Global Summit on Improving Breast Healthcare through Resource-Stratified Phased Implementation: Methods and Overview
